RHEA:23244: sym-norspermidine synthase

Enzyme classification: EC 2.5.1.23, sym-norspermidine synthase
Equation: S-adenosyl 3-(methylsulfanyl)propylamine + propane-1,3-diamine = norspermidine + S-methyl-5'-thioadenosine + H(+)
Left side:
- S-adenosyl 3-(methylsulfanyl)propylamine [S-adenosylmethioninaminium]: CHEBI:57443; formula C14H24N6O3S, charge 2; SMILES C[S+](CCC[NH3+])C[C@H]1O[C@@H](n2cnc3c(N)ncnc32)[C@H](O)[C@@H]1O
- propane-1,3-diamine [trimethylenediaminium]: CHEBI:57484; formula C3H12N2, charge 2; SMILES [NH3+]CCC[NH3+]
Right side:
- norspermidine [bis(3-azaniumylpropyl)azanium]: CHEBI:57920; formula C6H20N3, charge 3; SMILES [NH3+]CCC[NH2+]CCC[NH3+]
- S-methyl-5'-thioadenosine [5'-S-methyl-5'-thioadenosine]: CHEBI:17509; formula C11H15N5O3S, charge 0; SMILES CSC[C@H]1O[C@@H](n2cnc3c(N)ncnc32)[C@H](O)[C@@H]1O
- H(+) [hydron]: CHEBI:15378; formula H, charge 1; SMILES [H+]
Reaction SMILES (left to right): C[S+](CCC[NH3+])C[C@H]1O[C@@H](N2C=NC3=C2N=CN=C3N)[C@H](O)[C@@H]1O.[NH3+]CCC[NH3+]>>[NH3+]CCC[NH2+]CCC[NH3+].CSC[C@H]1O[C@@H](N2C=NC3=C2N=CN=C3N)[C@H](O)[C@@H]1O.[H+]
Status: approved, chemically balanced.
Gene Ontology function: GO:0050314 sym-norspermidine synthase activity
Cross-references: KEGG R03271; MetaCyc SYM-NORSPERMIDINE-SYNTHASE-RXN

Enzymes curated in Swiss-Prot (3 proteins, 3 organisms):
- Hyperthermus butylicus (strain DSM 5456 / JCM 9403 / PLM1-5): speE2, Polyamine aminopropyltransferase 2 (A2BJU2; experimental; PMID:19822146)
- Pyrococcus furiosus (strain ATCC 43587 / DSM 3638 / JCM 8422 / Vc1): speE, Polyamine aminopropyltransferase (Q8U4G1; experimental; PMID:17545282)
- Saccharolobus solfataricus (strain ATCC 35092 / DSM 1617 / JCM 11322 / P2) (Sulfolobus solfataricus): speE, Polyamine aminopropyltransferase (Q9UXE4; experimental; PMID:3096734)

Literature: PMID:116684, PMID:19822146, PMID:3096734
